# uncharacterized protein
KEGG ortholog K06933

[Functional classification]
  KEGG Orthology (KO) > Not Included in Pathway or Brite > Poorly characterized > Function unknown

[Cross-references]
  COG: COG1342
